Increase, intracellular calcium leads to Activate, calmodulin
Key event relationship 1441, AOP-Wiki
Upstream event: Increase, intracellular calcium
Downstream event: Activate, calmodulin

Part of:
- Network of SSRIs (selective serotonin reuptake inhibitors) (AOP 214)
- SSRI (Selective serotonin reuptake inhibitor) to hypertension (AOP 226)